Cisplatin response pathway
The Rat Genome Database 2015: genomic, phenotypic and environmental variations and disease. Mary Shimoyama, et al. Nucleic Acids Res. 2015 Jan 28;43(Database issue):D743-D750. PMC4383884, Figure 5

Cisplatin response pathway. RGD's interactive pathway diagrams give a detailed and intricate view of a growing list of regulatory, signaling, metabolic, disease and drug pathways. The page begins with an overview of what is known about that pathway (not shown in this figure), and a diagram showing the various players and their interactions and relationships in the functioning of the pathway. Disease pathways and altered pathways show the details of what can go wrong with a specific interaction to cause a breakdown in the function of the network. Pathway pages also give information about the other pathways, diseases and phenotypes with which the members of a particular pathway are associated.

Candidate Homo sapiens genes, from OCR of the figure and alias matching: SLC47A1, SLC22A4, SLC22A2
